Overlap of identified miRNA targets with pathways related to the pathogenesis of atherosclerosis
Blood levels of microRNAs associated with ischemic heart disease differ between Austrians and Japanese: a pilot study. Ichiro Wakabayashi, et al. Sci Rep. 2020;10:13628. PMC7423897, F3

Overlap of identified miRNA targets with pathways related to the pathogenesis of atherosclerosis. Highlighted are the molecules that showed significant associations in Ingenuity Pathway Analysis with the 392 miRNAs found to be significantly different between Austrians and Japanese in this study.

Possible Homo sapiens genes, matched automatically to the figure's text: TNFRSF12A, CD40, TNFRSF14, TF, CCR2, CCR3, CXCR4
